Organism: Mus musculus
Source: CORUM
Purification: coimmunoprecipitation
Reference: PMID 15729346

Subunits (3):
- Lef1 (lymphoid enhancer binding factor 1): Lymphoid enhancer-binding factor 1 
- Pax3 (paired box 3): Paired box protein Pax-3
- Tle4 (transducin-like enhancer of split 4): Transducin-like enhancer protein 4

Complex: Pax3-Lef1-Tle4 complex
Functions: Wnt signaling pathway
